Constitutive NF-kB activation
Colorectal cancer and NF-κB signaling pathway. Parichehr Hassanzadeh. Gastroenterol Hepatol Bed Bench. 2011 Summer;4(3):127-132. PMC4017424, F2
